UDP-4-keto-D-FucNAc 4-reductase
KEGG ortholog K24312
Symbol: wbpK

Reactions catalysed:
* UDP-2-acetamido-4-dehydro-2,6-dideoxyglucose <=> UDP-2-acetamido-2,6-dideoxy-alpha-D-galactose (R12555)

Pathways:
* O-Antigen nucleotide sugar biosynthesis (map00541)
* Metabolic pathways (map01100)
* Biosynthesis of nucleotide sugars (map01250)

Modules:
* UDP-D-FucNAc biosynthesis, UDP-GlcNAc => UDP-D-FucNAc (M01032)

Genes in model organisms:
* Pseudomonas aeruginosa PAO1: wbpK

Cross-references:
* COG: COG0451

References:
* Burrows LL et al. Molecular characterization of the Pseudomonas aeruginosa serotype O5 (PAO1) B-band lipopolysaccharide gene cluster. Mol Microbiol 22:481-95 (1996) PMID:8939432
